Organism: Homo sapiens
Source: DisGeNet, disease

Members (14):
BEGAIN, BRAF, CCDC6, DIO3, DYNC1H1, NKX2-1, PPP2R5C, RET, SNAI1, SNAI2, WARS1, WDR20, ZEB1, ZEB2

Category: Non-medullary thyroid carcinoma